Pathway figure: Microbial Technologies Employed for Biodegradation of Neonicotinoids in the Agroecosystem
Paper: Microbial Technologies Employed for Biodegradation of Neonicotinoids in the Agroecosystem. Sajjad Ahmad, et al. Front Microbiol. 2021;12:759439. PMC8675359, F7

Caption: Microbial metabolic pathway of nitenpyram and their intermediate products.
